Hmgcll1, 3-hydroxymethyl-3-methylglutaryl-CoA lyase-like 1 (Rattus norvegicus)
============================================================

Lipid-related gene in the LIPID MAPS Proteome Database (LMP013544). Gene ID 367112. UniProt D4A5C3.

Synonyms: RGD1565090;
Alternate names: 3-hydroxymethyl-3-methylglutaryl-CoA lyase, cytoplasmic; 3-hydroxymethyl-3-methylglutaryl-Coenzyme A lyase-like 1; 3-hydroxymethyl-3-methylglutaryl-CoA lyase-like protein 1;
Map Location: 8q24
EC Number: 4.1.3.4
Catalytic Activity: (S)-3-hydroxy-3-methylglutaryl-CoA = acetyl- CoA + acetoacetate.
Cofactor: Name=a divalent metal cation; Xref=ChEBI:CHEBI:60240; Evidence= ; Note=Divalent metal cations. ;
Function: Non-mitochondrial 3-hydroxymethyl-3-methylglutaryl-CoA lyase that catalyzes a cation-dependent cleavage of (S)-3-hydroxy- 3-methylglutaryl-CoA into acetyl-CoA and acetoacetate, a key step in ketogenesis, the products of which support energy production in nonhepatic animal tissues
Pathway: Metabolic intermediate metabolism; (S)-3-hydroxy-3- methylglutaryl-CoA degradation; acetoacetate from (S)-3-hydroxy-3- methylglutaryl-CoA: step 1/1.
Similarity: Belongs to the HMG-CoA lyase family
Subcellular Location: Cytoplasm, cytosol . Endoplasmic reticulum membrane ; Peripheral membrane protein .
Tissue Specificity: Present at high level in duodenum and small intestine (at protein level)
GO function: hydroxymethylglutaryl-CoA lyase activity (ISS); metal ion binding (IEA)
GO process: ketone body biosynthetic process (ISS)
GO component: cytosol (ISS); endoplasmic reticulum (ISS); membrane (ISS); perinuclear region of cytoplasm (ISS)
Domains: Aldolase-type TIM barrel; Pyruvate carboxyltransferase